A KEGG ortholog group

Reactions catalysed
L-Proline <=> D-Proline (R01255)

Pathways
Arginine and proline metabolism (map00330)
D-Amino acid metabolism (map00470)
Metabolic pathways (map01100)

Functional classification
Enzymes > 5. Isomerases > 5.1  Racemases and epimerases > 5.1.1  Acting on amino acids and derivatives > 5.1.1.4  this ortholog

The ortholog described above: proline racemase
KEGG ortholog K01777
Symbol: prdF
EC: 5.1.1.4

Cross-references
GO: 0018112

References
Chamond N et al. Trypanosoma cruzi proline racemases are involved in parasite differentiation and infectivity. Mol Microbiol 58:46-60 (2005) doi:10.1111/j.1365-2958.2005.04808.x
